Regulon: Spro_1420 regulon
Organism: Serratia proteamaculans 568
Source: RegPrecise 3
Regulator type: Transcription factor
Size: 4 genes in 1 operons
Method: comparative genomics reconstruction; positions are relative to the first gene's start codon
Biological process: Nitrogen metabolism
Regulator family: GntR/Others
Regulator locus tag: Spro_1420
Regulog: Spro_1420 - Enterobacteriales

Regulated operons:
- ucaB-ucaA-Spro_1420-urtA. Site: TCTTGTGTACCAGA at -27 (score 5.1). Genes: ucaB (Spro_1418): Allophanate hydrolase (EC 3.5.1.54); ucaA (Spro_1419): Urea carboxylase (EC 6.3.4.6); Spro_1420: Transcriptional regulator for urea utilization, GntR family; urtA (Spro_1421): Urea ABC transporter, urea binding protein UrtA.
